Inhibition of each signaling molecules by natural products in insulin signaling
Contribution of Natural Inhibitors to the Understanding of the PI3K/PDK1/PKB Pathway in the Insulin-mediated Intracellular Signaling Cascade. Jae Youl Cho, et al. Int J Mol Sci. 2008 Nov;9(11):2217-2230. PMC2635620, F2

Text mining of the figure suggests these Homo sapiens genes: PDK1, MTOR, SRC, PTEN
Text mining of the figure suggests these Mus musculus genes: Pdk1, Mtor, Src, Pten
